“PTM Multiverse” orchestrates pathogenic memory and epigenetic locking in the rheumatoid synovium
Metabolic-epigenetic rewiring in rheumatoid arthritis: from pathogenic memory to precision restoration. Shu Li, et al. Front Immunol. 2026 Apr 28;17(NA). PMC13161131, F3

The “PTM Multiverse” orchestrates pathogenic memory and epigenetic locking in the rheumatoid synovium. The hostile synovial microenvironment functions as a metabolic crucible, driving profound intracellular accumulation of lactate and acetyl-CoA alongside severe NAD+ depletion. (Left) In the cytoplasm, the lactate surge directly lactylates the DNA sensor cGAS, causing steric hindrance that blocks MARCHF5-mediated ubiquitination, thereby fueling an sustained Type I interferon storm. (Right) Within the nucleus, these overflowing metabolites serve as substrates for a dysregulated “PTM multiverse.” Driven by overactive “writers,” the lactylation pathway (via p300 and KAT8) deposits H3K18la and H3K9la marks to upregulate GPX4 and MMPs, conferring ferroptosis resistance and driving tissue destruction. Concurrently, the acetylation pathway (via KAT2A and NAT10) utilizes acetyl-CoA to install H3K9ac and RNA ac4C modifications, hyperactivating the NLRP3 inflammasome and stabilizing PTX3 mRNA. Crucially, the severe NAD+ depletion induces the functional collapse of epigenetic “erasers” (SIRT1/SIRT3). The failure of deacetylation mechanisms leaves these aberrant modifications unopposed, persistently locking resident stromal and immune cells into highly destructive phenotypes via trained immunity (epigenetic scars)

Possible Homo sapiens genes, matched automatically to the figure's text: KAT8, GPX4, NAT10, KAT2A, PTX3, NLRP3, SIRT1, CGAS, SIRT3
